Pathway figure: Myocardial Protection and Current Cancer Therapy: Two Opposite Targets with Inevitable Cost
Paper: Myocardial Protection and Current Cancer Therapy: Two Opposite Targets with Inevitable Cost. Panagiotis Efentakis, et al. Int J Mol Sci. 2022 Nov;23(22):14121. PMC9696420, F3

Caption: Crosstalk between proteasome inhibitors and cardioprotection. Proteasome inhibitors either by NFκΒ activation or by a PP2A-dependent abrogation of Reperfusion Injury Salvage Kinase (RISK) pathway interfere with endogenous cardioprotective mechanisms. Arrows correspond to downstream activation and blunt lines to inhibitory effect, green arrows correspond to positive effects, and red arrows correspond to negative effects. A Gene, Apoptotic Gene; Akt, Protein kinase B; eNOS, endothelial nitric oxide synthase; ERK 1/2, Extracellular signal-regulated kinases; IKKa, inhibitor of nuclear factor kappa-B kinase subunit alpha; LC3B, Microtubule-associated protein 1A/1B-light chain 3B; mTOR, mammalian target of rapamycin; NF-κB, nuclear factor kappa-light-chain-enhancer of activated B cells; Raptor, Regulatory-associated protein of mTOR; PI3K, Phosphoinositide 3-kinase; PP2A, protein phosphatase 2A. Figure was constructed using images from Servier Medical Art by Servier.
